MNXR154387: R 3 Hydroxyacid Acyl CoA Synthetase C141

Reaction: 3 hydroxy cis myristol 7 en + ATP + CoA = diphosphate + (R)-3-hydroxy-cis-myristol-7-eoyl-CoA + AMP
Not balanced or not checked.

The same reaction in each source database:
- BiGG ACSPHAC141 (R 3 Hydroxyacid Acyl CoA Synthetase C141): AMP C10H12N5O7P + Diphosphate + (R)-3-hydroxy-cis-myristol-7-eoyl-CoA = ATP C10H12N5O13P3 + Coenzyme A + 3 hydroxy cis myristol 7 en
